MNXR172061: lysozyme

Reaction: Unknown (MNXM1104963) = Peptidoglycan (MNXM744116) + H2O (WATER)
Not balanced or not checked.
Compounds:
- Unknown (MNXM1104963; sabiorkM:7)
- Peptidoglycan (MNXM744116; sabiorkM:5300), C30H46N6O17*4, charge 0, SMILES [*]OC1OC(CO)C(OC2OC(CO)C(O[*])C(O)C2NC(C)=O)C(OC(C)C(=O)NC(C)C(=O)NC(CCC(=O)NC([*])C(=O)NC(C)C(=O)O)C([*])=O)C1N
- H2O (WATER; mnx:WATER), H2O, charge 0, SMILES [H]O[H]
EC numbers: 3.2.1.17 (lysozyme)

The same reaction in each source database:
- SABIO-RK 14160: H2O + Peptidoglycan = Unknown
